Smallbone2013 - Yeast metabolic model with modular rate law (BioModels BIOMD0000000472): Carbon fixation pathways in prokaryotes
Organism: Saccharomyces cerevisiae S288C
10 reactions.
The model assigns no subsystems; reactions are grouped by the KEGG pathway of their KEGG reaction, so a group may be only a fragment of its pathway.

1. acetyl-Coa carboxylase
   acetyl-CoA + ATP + bicarbonate <-> ADP + malonyl-CoA + phosphate  (cell)
   KEGG R00742

2. citrate to cis-aconitate(3-)
   citrate <-> cis-aconitate  (cell)
   KEGG R01325

3. cis-aconitate(3-) to isocitrate
   cis-aconitate <-> isocitrate  (cell)
   KEGG R01900

4. isocitrate dehydrogenase (NADP+), peroxisomal
   isocitrate + NADP(+) <-> 2-oxoglutarate + CO2 + NADPH  (cell)
   KEGG R00267

5. fumarase
   fumarate <-> (S)-malate  (cell)
   KEGG R01082

6. malate dehydrogenase
   (S)-malate + NAD <-> NADH + oxaloacetate  (cell)
   KEGG R00342

7. pyruvate carboxylase
   ATP + bicarbonate + pyruvate <-> ADP + oxaloacetate + phosphate  (cell)
   KEGG R00344

8. methylenetetrahydrofolate dehydrogenase (NADP)
   5,10-methylenetetrahydrofolate + NADP(+) <-> 5,10-methenyl-THF + NADPH  (cell)
   KEGG R01220

9. methenyltetrahydrifikate cyclohydrolase
   5,10-methenyl-THF <-> 10-formyl-THF  (cell)
   KEGG R01655

10. formate-tetrahydrofolate ligase
   10-formyl-THF + ADP + phosphate <-> ATP + formate + THF  (cell)
   KEGG R00943